# NifA regulon

Organism: Xanthobacter autotrophicus Py2
Source: RegPrecise 3
Regulator type: Transcription factor
Regulation mode: activator
Size: 36 genes in 11 operons
Method: comparative genomics reconstruction; positions are relative to the first gene's start codon

Regulated operons:
- fer2. Site: TGTCGCTTTCCCGCCC at -163 (score 3.6). Genes: fer2 (Xaut_2332): Ferredoxin, 2Fe-2S (AaFd4).
- iscN-nifV-nifP-nifW. Site: TGTCGCATTCGCGACA at -122 (score 5.5). Genes: iscN (Xaut_0149): Fe-S cofactor nitrogenase synthesis protein IscN; nifV (Xaut_0150): Homocitrate synthase (EC 2.3.3.14); nifP (Xaut_0151): Serine acetyltransferase (EC 2.3.1.30); nifW (Xaut_0152): Nitrogenase stabilizing/protective protein NifW.
- nifH-nifD-nifK-nifE-nifN-nifX-PF03270-PF05082-fdxB-nifQ. Sites: CGTCGAACTTGCGACA at -358 (score 4.5); TGTCGGGTTCTGAACA at -233 (score 4.2). Genes: nifH (Xaut_0088): Nitrogenase (molybdenum-iron) reductase and maturation protein NifH; nifD (Xaut_0089): Nitrogenase (molybdenum-iron) alpha chain (EC 1.18.6.1); nifK (Xaut_0090): Nitrogenase (molybdenum-iron) beta chain (EC 1.18.6.1); nifE (Xaut_0091): Nitrogenase FeMo-cofactor scaffold and assembly protein NifE; nifN (Xaut_0092): Nitrogenase FeMo-cofactor scaffold and assembly protein NifN; nifX (Xaut_0093): Nitrogenase FeMo-cofactor carrier protein NifX; PF03270 (Xaut_0094): Conserved hypothetical protein, probably related to nitrogen fixation protein; PF05082 (Xaut_0095): Conserved hypothetical protein, probably related to nitrogen fixation protein; fdxB (Xaut_0096): Nitrogenase specific ferredoxin III protein FdxB; nifQ (Xaut_0097): Nitrogenase FeMo-cofactor synthesis molybdenum delivery protein NifQ.
- iscN-nifU-nifS-nifT. Sites: TGTCCGGAATCGGACA at -133 (score 4.4); CGTCGCAAAGACAACA at -115 (score 4.1). Genes: iscN (Xaut_0106): Fe-S cofactor nitrogenase synthesis protein IscN; nifU (Xaut_0107): Iron-sulfur cluster assembly scaffold protein NifU; nifS (Xaut_0108): Cysteine desulfurase (EC 2.8.1.7), NifS subfamily; nifT (Xaut_0109): Nitrogen fixation protein NifT.
- nifB-frxA-hesB-RPA4627-PF05484-nifZ-nifZ. Sites: TGTCCCCGTGGGGACA at -284 (score 4.1); TGTTGTTAAGCCGACA at -141 (score 4.2). Genes: nifB (Xaut_0111): Nitrogenase FeMo-cofactor synthesis FeS core scaffold and assembly protein NifB; frxA (Xaut_0112): 2(4Fe-4S) ferredoxin in Nif regulon, iron-sulfur compound bisynthesis; hesB (Xaut_0113): probable iron binding protein from the HesB_IscA_SufA family in Nif operon; RPA4627 (Xaut_0114): Conserved hypothetical protein, associated with nitrogen fixation genes; PF05484 (Xaut_0115): LRV (FeS)4 cluster domain protein clustered with nitrogenase cofactor synthesis; nifZ (Xaut_0116): Nitrogen fixation protein NifZ; nifZ (Xaut_0117): Nitrogen fixation protein NifZ.
- nifH. Sites: TGTTTTAATCCCGACA at -301 (score 4.3); TGTCGCGTTCGACACA at -271 (score 4.3). Genes: nifH (Xaut_0143): Nitrogenase (molybdenum-iron) reductase and maturation protein NifH.
- fixB-fixA-fixC-fixX. Sites: CGTCGCAATTGTGACG at -262 (score 4.2); TGTCGCCTTCCTGACA at -180 (score 5.2). Genes: fixB (Xaut_0142): Electron transfer flavoprotein, beta subunit; fixA (Xaut_0141): Electron transfer flavoprotein, alpha subunit; fixC (Xaut_0140): Electron-transferring-flavoprotein dehydrogenase; fixX (Xaut_0139): Ferredoxin-like protein, FixX.
- fdxN. Site: TGTCGCACTTGCGACA at -148 (score 5.3). Genes: fdxN (Xaut_0083): 4Fe-4S ferredoxin, nitrogenase-associated.
- nifA. Site: TGTCGCTAATCATACA at -56 (score 4.1). Genes: nifA (Xaut_0082): Nitrogen fixation transcriptional regulator NifA, Fis family.
- xdhC. Site: TGTCGCAAAGGAGACA at -74 (score 5.1). Genes: xdhC (Xaut_0125): Xanthine and CO dehydrogenases maturation factor, XdhC/CoxF family.
- bolA-grlA. Site: TGTCTCCTTTGCGACA at -103 (score 5.1). Genes: bolA (Xaut_0124): BolA protein, predicted transcription regulator; grlA (Xaut_0123): Glutaredoxin-related protein.

Biological process: Nitrogen fixation
Regulator family: Fis
Regulator locus tag: Xaut_0082
Regulog: NifA - Rhizobiales
